Organism: Mus musculus

Ligands in cell-cell communication lists:
Olah (S-acyl fatty acid synthase thioesterase, medium chain): listed by Cain 2020, Skelly 2018
Nrg2 (Pro-neuregulin-2, membrane-bound isoform): listed by LIANA mouse consensus

Receptor: Mog
Protein name: Myelin-oligodendrocyte glycoprotein